UMP biosynthesis via de novo pathway in Corynebacterium efficiens (strain DSM 44549 / YS-314 / AJ 12310 / JCM 11189 / NBRC 100395)

Class: Pyrimidine metabolism

Sub-pathway: (S)-dihydroorotate from bicarbonate
Step 1 of 3: Carbamoyl phosphate synthase small chain, gene carA (CE1730), UniProt Q8FT41, EC 6.3.5.5
  hydrogencarbonate + L-glutamine + 2 ATP + H2O = carbamoyl phosphate + L-glutamate + 2 ADP + phosphate + 2 H(+) [RHEA:18633]
  L-glutamine + H2O = L-glutamate + NH4(+) [RHEA:15889]
  Function: Small subunit of the glutamine-dependent carbamoyl phosphate synthetase (CPSase). CPSase catalyzes the formation of carbamoyl phosphate from the ammonia moiety of glutamine, carbonate, and phosphate donated by ATP, constituting the first step of 2 biosynthetic pathways, one leading to arginine and/or urea and the other to pyrimidine nucleotides. The small subunit (glutamine amidotransferase) binds and cleaves glutamine to supply the large subunit with the substrate ammonia.
  Evidence for the pathway: by sequence model
Step 1 of 3: Carbamoyl phosphate synthase large chain, gene carB (CE1729), UniProt Q8FT42, EC 6.3.4.16, 6.3.5.5
  hydrogencarbonate + L-glutamine + 2 ATP + H2O = carbamoyl phosphate + L-glutamate + 2 ADP + phosphate + 2 H(+) [RHEA:18633]
  hydrogencarbonate + NH4(+) + 2 ATP = carbamoyl phosphate + 2 ADP + phosphate + 2 H(+) [RHEA:18029]
  Cofactors: Mg(2+), Mn(2+)
  Evidence for the pathway: by sequence model
Step 2 of 3: Aspartate carbamoyltransferase catalytic subunit, gene pyrB (CE1732), UniProt Q8FT39, EC 2.1.3.2
  carbamoyl phosphate + L-aspartate = N-carbamoyl-L-aspartate + phosphate + H(+) [RHEA:20013]
  Function: Catalyzes the condensation of carbamoyl phosphate and aspartate to form carbamoyl aspartate and inorganic phosphate, the committed step in the de novo pyrimidine nucleotide biosynthesis pathway.
  Evidence for the pathway: by sequence model

Sub-pathway: orotate from (S)-dihydroorotate (quinone route)
Step 1 of 1: Dihydroorotate dehydrogenase (quinone), gene pyrD (CE1643), UniProt Q8FTC6, EC 1.3.5.2
  (S)-dihydroorotate + a quinone = orotate + a quinol [RHEA:30187]
  Cofactors: FMN
  Location: Cell membrane; Peripheral membrane protein
  Function: Catalyzes the conversion of dihydroorotate to orotate with quinone as electron acceptor.
  Evidence for the pathway: by sequence model

Sub-pathway: UMP from orotate
Step 2 of 2: Orotidine 5'-phosphate decarboxylase, gene pyrF (CE1728), UniProt Q8FT43, EC 4.1.1.23
  orotidine 5'-phosphate + H(+) = UMP + CO2 [RHEA:11596]
